Reaction: Lauroyl-CoA + Ferricenium hexafluorophosphate <-> 2-trans-Dodecenoyl-CoA + Ferrocene + Hexafluorophosphate (SABIO-RK)

Homo sapiens: long-chain-acyl-CoA dehydrogenase (EC 1.3.8.8), ACADM (P11310). Source: Medium-Long-Chain Chimeric Human Acyl-Coa Dehydrogenase: Medium-Chain Enzyme with the Active Center Base Arrangement of Long-Chain Acyl-CoA Dehydrogenase (PMID 8823175).
  Lauroyl-CoA + Ferricenium hexafluorophosphate => Hexafluorophosphate + Ferrocene + 2-trans-Dodecenoyl-CoA; recombinant; pH 7.6, 25 °C; concentration(Ferricenium hexafluorophosphate) 0.0002 M, Km(Lauroyl-CoA) 2.5e-06 M, Vmax/Km(Lauroyl-CoA) 3.667e+06 M^-1 s^-1, Vmax 9.167 s^-1
  Ferricenium hexafluorophosphate + Lauroyl-CoA => Ferrocene + Hexafluorophosphate + 2-trans-Dodecenoyl-CoA; recombinant; pH 7.6, 25 °C; concentration(Ferricenium hexafluorophosphate) 0.0002 M, Km(Lauroyl-CoA) 6.6e-06 M, Vmax 3.333 s^-1, Vmax/Km(Lauroyl-CoA) 5e+05 M^-1 s^-1
  Lauroyl-CoA + Ferricenium hexafluorophosphate => Hexafluorophosphate + 2-trans-Dodecenoyl-CoA + Ferrocene
Homo sapiens: long-chain-acyl-CoA dehydrogenase (EC 1.3.8.8), ACADL (P28330). Source: Medium-Long-Chain Chimeric Human Acyl-Coa Dehydrogenase: Medium-Chain Enzyme with the Active Center Base Arrangement of Long-Chain Acyl-CoA Dehydrogenase (PMID 8823175).
  Lauroyl-CoA + Ferricenium hexafluorophosphate => 2-trans-Dodecenoyl-CoA + Hexafluorophosphate + Ferrocene; recombinant; pH 7.6, 25 °C; Vmax 11.67 s^-1, concentration(Ferricenium hexafluorophosphate) 0.0002 M, Vmax/Km(Lauroyl-CoA) 1.667e+06 M^-1 s^-1, Km(Lauroyl-CoA) 7e-06 M